Reactions and enzymes of one metabolic pathway
- no enzyme assigned: metarhodopsin Rh1 + hnu = rhodopsin Rh1
   note: Upon absorption of a photon, the bound all-trans retinal cofactor of insect metarhodopsin is modified to an 11-cis isomer, restoring the molecule to an active rhodopsin.; natural substrates, generic
   ids: MetaCyc RXN-13354
- no enzyme assigned: rhodopsin Rh1 + hnu = metarhodopsin Rh1
   note: Upon absorption of a photon, rhodopsin goes through several conformational changes. These stages are named bathorhodopsin, lumirhodopsin, metarhodopsin I and metarhodopsin II. The bound 11-cis cofactor is modified to an all-trans isomer.; natural substrates, generic
   ids: MetaCyc RXN-13362
-  (EC 1.1.1): all-trans-3-hydroxyretinol-[retinoid-binding protein] + NADP+ = NADPH + H+ + all-trans-3-hydroxyretinal-[retinoid-binding protein]
   note: natural substrates, protein
   ids: MetaCyc RXN-13367
-  (EC 5.3.3): all-trans-3-hydroxyretinol-[retinoid-binding protein] = 11-cis-3-hydroxyretinol-[retinoid-binding protein]
   note: natural substrates, protein
   ids: MetaCyc RXN-13368
- no enzyme assigned: metarhodopsin Rh1 + retinoid-binding protein + H2O + H+ = all-trans-3-hydroxyretinal-[retinoid-binding protein] + apo-rhodopsin Rh1
   note: natural substrates, protein
   ids: MetaCyc RXN-13365
-  (EC 1.1.1): 11-cis-3-hydroxyretinol-[retinoid-binding protein] + NADP+ = 11-cis-3-hydroxyretinal-[retinoid-binding protein] + NADPH + H+
   note: natural substrates, protein
   ids: MetaCyc RXN-13369
- no enzyme assigned: 11-cis-3-hydroxyretinal-[retinoid-binding protein] + apo-rhodopsin Rh1 = retinoid-binding protein + rhodopsin Rh1 + H2O + H+
   note: Retinal is linked to Rhodopsin by a Schiff base linkage to a lysine residue (R1R2C=NR3) |CITS: [14351152][4294735][    11133841]|.; natural substrates, protein
   ids: MetaCyc RXN-13360
Gene names in square brackets are Swiss-Prot proteins with that EC number.

Pathway: the visual cycle (insects) (MetaCyc pathway; reactions matched in BKMS-react)